dimethyldodecylbenzylammonium
Mus musculus, Comparative Toxicogenomics Database, MeSH C015163

Effects on cell and tissue processes:
- dimethyldodecylbenzylammonium affects host-mediated regulation of intestinal microbiota composition, in Cecum (PMID 39363503)
